Candidate Homo sapiens genes, from OCR of the figure and alias matching: PFKFB3, F2, PROX1

Caption: PFKFB3-driven glycolysis and the central role of FAO via CPT1a function in ECs (a) Schematic of PFKFB3 as a key regulator of the glycolytic activity in ECs and the angiogenic switch. F2,6P2, produced from F6P by PFKFB3, allosterically activates PFK1 in order to further increase glycolytic flux and quickly generate high amounts of ATP necessary for ECs to sprout. (b) Illustration of FAO metabolic pathway through the rate-controlling enzyme CPT1a in vessel sprouting. FAO and CPT1a are necessary during vessel sprout elongation to replenish the TCA cycle and to produce aspartate as a precursor of dNTPs for cell replication. (c) FAO and CPT1a are pivotal for lymphangiogenesis by promoting DNA synthesis, and thus proliferation, but also for venous-to-lymphatic EC differentiation through histone acetylation and epigenetic mechanisms.
Paper: Angiogenesis revisited from a metabolic perspective: role and therapeutic implications of endothelial cell metabolism. Nihed Draoui, et al. Open Biol. 2017 Dec;7(12):170219. PMC5746547, F1
Pathway figure: PFKFB3-driven glycolysis and the central role of FAO via CPT1a function in ECs (a) Schematic of PFKFB3 as a key regulator of the glycolytic activity in ECs and the angiogenic switch
